Pathway figure: Regulation of the mTOR pathway by nutrients (amino acids, glucose), stress and insulin/IGF-1
Paper: mTOR regulation of autophagy. Chang Hwa Jung, et al. FEBS Lett. ;584(7):1287-1295. PMC2846630, F1
Automatic matches of the figure's words to Homo sapiens gene names (unchecked): IGF1, IRS1, RICTOR, PTEN, GAL, DEPTOR, TSC1, GAPDH, RHEB
Automatic matches of the figure's words to Mus musculus gene names (unchecked): Rictor, Pten, Mtor, Gal, Deptor, Tsc1, Gapdh, Rheb

Caption: Regulation of the mTOR pathway by nutrients (amino acids, glucose), stress and insulin/IGF-1. (a) Two mTOR complexes, mTORC1 and mTORC2, and their components. mTORC1 is the protein complex responsible for autophagy induction in response to nutrient starvation, stress and reduced growth factor signaling. mTORC2 regulates autophagy via Akt-FoxO3 in skeletal muscle cells in response to a fasting condition [,]. (b) The signaling pathways upstream of mTORC1 that regulate cell growth and autophagy in response to nutrient levels, growth factors, and stress.
